nlhH (Carboxylesterase NlhH, P9WK87), Mycobacterium tuberculosis H37Rv
============================================================

Lipid metabolism enzyme curated in SwissLipids (SLP:000001381). Curated reactions: 4.

- H2O + butanoate ester => aliphatic alcohol + H+ + butyrate [RHEA:47349]
- 1,2,3-tripropanoylglycerol + H2O => H+ + dipropanoylglycerol + propionate [RHEA:48025]
- H2O + 1,2,3-tributanoylglycerol => H+ + dibutanoylglycerol + butyrate [RHEA:40476]
- H2O + propanoate ester => H+ + aliphatic alcohol + propionate [RHEA:48485]